Kinetic measurements of one enzymatic reaction
Homo sapiens: enzyme, RHEB (Q15382), MTOR (P42345), RPTOR (Q8N122), MTOR (P42345), RPTOR (Q8N122), AKT1S1 (Q96B36), FKBP8 (Q14318), AKT1S1 (Q96B36), FKBP8 (Q14318), RHEB (Q15382). Source: Quantification of the effect of amino acids on an integrated mTOR and insulin signaling pathway (PMID 19756306).
  - forward direction; S_half(Amino acid) 4e-09 M, rate const. 0.1667 s^-1, Hill coefficient(Amino acid) 4

Reaction: RhebGTP + mTOR_Raptor_PRAS40_FKBP38 <-> mTOR_Raptor + FKBP38_RhebGTP + PRAS40 (SABIO-RK)